3-Dehydroteasterone <=> Typhasterol
KEGG reaction R07469

[Equation]
3-Dehydroteasterone <=> Typhasterol

[Compounds]
* 3-Dehydroteasterone (C15792, C28H46O4)
* Typhasterol (C15793, C28H48O4)

[Substrate-product pairs]
* 3-Dehydroteasterone / Typhasterol (RC00144)

[Pathways]
* Brassinosteroid biosynthesis (map00905)
* Metabolic pathways (map01100)
* Biosynthesis of secondary metabolites (map01110)
